Curated chemical-gene interactions, Comparative Toxicogenomics Database
Organism: Rattus norvegicus

Interactions in context:
- the compound inhibits the reaction [1-Methyl-4-phenylpyridinium results in increased expression of CASP3 mRNA] (PMID 18035349)

Compound: pedicularioside A (MeSH C070619)
